Tulipanin (cpd15031) in ModelSEED biochemistry

formula C27H30O16, charge 0, mass 608.0; SMILES C[C@@H]1O[C@@H](OC[C@H]2O[C@@H](Oc3cc4c([O-])cc(O)cc4[o+]c3-c3cc(O)c(O)c(O)c3)[C@H](O)[C@@H](O)[C@@H]2O)[C@H](O)[C@H](O)[C@H]1O; InChIKey PLKUTZNSKRWCCA-LTSKFBHWSA-N

Synonyms: Delphinidin 3-O-rutinoside

KEGG C16315

Formed in:
- UDP-L-rhamnose + Mirtillin <=> UDP + H+ + Tulipanin (rxn07693, EC 2.4.1.-)
Consumed in:
- Tulipanin => Delphinidin-3-(p-coumaroyl)-rutinoside-5-glucoside (rxn07694)